Organism: Homo sapiens
Source: CollecTRI2
Regulator class: candidate transcription cofactor
Content: signed links from curated resources and from text mining of abstracts (ExTRI2); counts in brackets are statements of an increase or a decrease

Activated targets (1):
- SNORD44 (small nucleolar RNA, C/D box 44): ExTRI2; PMID 25203660

Targets with no sign in the literature, given a positive sign by the database's default rules (6):
- CDKN1C (cyclin dependent kinase inhibitor 1C): ExTRI2; PMID 15809735
- CDKN2B (cyclin dependent kinase inhibitor 2B): ExTRI2; PMID 15809735
- DCTN6 (dynactin subunit 6): ExTRI2; PMID 15809735
- GAPDH (glyceraldehyde-3-phosphate dehydrogenase): ExTRI2; PMID 21374595
- ID1 (inhibitor of DNA binding 1): ExTRI2; PMID 15809735
- TP53 (tumor protein p53): ExTRI2; PMID 26061048

Regulator: SBNO1 (strawberry notch homolog 1)
